ift46 (ZFIN:ZDB-GENE-080102-3)
GO-CAM causal activity model. Organism: Danio rerio.

Annotated activities:
- ift46 acts causally upstream of or within cilium assembly [mutant phenotype: PMID 25722189]
- ift46 acts causally upstream of or within pronephros development [mutant phenotype: PMID 25722189]
- ift46 acts causally upstream of or within determination of ventral identity [mutant phenotype: PMID 17720815]
- ift46 acts causally upstream of or within retina development in camera-type eye [mutant phenotype: PMID 25722189]
Other statements:
- ift46 (located in ciliary basal body) [direct assay: PMID 25722189]